Regulon: DgoR regulon
Species: Escherichia coli K-12 MG1655
Database: RegulonDB 14.5
Description: DgoR belongs to the FadR subfamily within the GntR family of transcriptional regulators, and its DNA-binding operator sequence is [5'-TTGTA(G/C)TACA(A/T)-3'] . The signature of GntR family regulators that also bind inverted repeats is [5'-(N)yGT(N)xAC(N)y-3'] . As with the the other members of the family, the oligomeric form of DgoR is a dimer . There are three IRs (inverted repeats) in the regulation regions of the dgo genes. DgoR binds the IR1 and IR2 sites in the cis-acting element for repressing the dgoRKADT operon, and IR1 is essential for DgoR activity. The D7, L34, T40, R42, R46, and S51 amino acid residues are important for DgoR to bind its cis-acting element. On the other hand, the IR3 site is not critical for the interaction of DgoR with its cis-acting element . The DgoR binding sites overlap with the promoter, repressing the transcription of the dgoRKADT operon by occluding the binding of RNA polymerase . Based on a bioinformatics study, DgoR exists together with its binding sites in 13 genomes of different bacterial species, with the majority of members belonging to the family Enterobacteriaceae . Production of the enzymes involved in D-galactonate degradation are induced by growth on galactonate .
Encoded by: dgoR
Also called: DgoR; YidW
Active forms: DNA-binding transcriptional repressor DgoR
Inactive forms: DgoR-D-galactonate
Effectors that inactivate it: D-galactonate
Regulator type: transcription factor
Targets: 5 genes (0 activated, 5 repressed, 0 both)
Site symmetry: inverted-repeat
Sequences: binding site in capitals, flanks in lower case

Regulated transcription units and genes:
- dgoRKADT (promoter dgoRp, sigma70): dgoR, DNA-binding transcriptional regulator DgoR; dgoK, 2-dehydro-3-deoxygalactonokinase; dgoA, 2-dehydro-3-deoxy-6-phosphogalactonate aldolase; dgoD, D-galactonate dehydrataseL-galactonate dehydratase; dgoT, D-galactonate:H+ symporter
    repressor, site gtgatctaaaTTGTAGTACAAcaatataagt at -110.0 from the transcription start; confirmed evidence (automated inference based on similarity to consensus sequences; binding of purified proteins; site mutation; automated inference based on sequence pattern discovery; gene expression analysis). PMID 29728462, 30455279, 33068046, 33224125
    repressor, site caatataagtTTGTACTACATTacacgcacgg at -88.5 from the transcription start; confirmed evidence (automated inference based on similarity to consensus sequences; binding of purified proteins; site mutation; automated inference based on sequence pattern discovery; gene expression analysis). PMID 29728462, 30455279, 33068046, 33224125
